AQP2
Type: protein
Organism: Homo sapiens
Identifier: P41181
Protein name: Aquaporin-2

Curated causal relations that act on it:
PKA (protein family: PRKACA, PRKACG, PRKACB) up-regulates the activity of AQP2 by phosphorylation at Ser256 (REVRRRQsVELHSPQ).
  Evidence (PMID 12194985; Canis lupus familiaris, MDCK cell): For Ser-256 in AQP2, this hypothesis is in line with data from Zeleninaet al. (35), who showed that in isolated rat inner medulla prostaglandin E2 induces internalization of AQP2 without decreasing the amount of PKA-phosphorylated AQP2. Phosphorylation of Ser-256 Is Necessary and Sufficient for Localization of AQP2 in the Apical Plasma Membrane

CDK18 (Cyclin-dependent kinase 18) destabilizes AQP2 by phosphorylation at Ser261 (RQSVELHsPQSLPRG).
  Evidence (PMID 32164329; Homo sapiens, HEK-293 cell): CDK18 controls AQP2 through phosphorylation at serine 261 and STUB1-mediated ubiquitination.  We had previously observed that a decrease in the phosphorylation of AQP2 at S261 is associated with a decrease in its poly-ubiquitination and an increase in its abundance

CyclinA2/CDK18 (complex: CCNA2, CDK18) destabilizes AQP2 by phosphorylation at Ser261 (RQSVELHsPQSLPRG).
  Evidence (PMID 32164329; Homo sapiens, HEK-293 cell): CDK18 controls AQP2 through phosphorylation at serine 261 and STUB1-mediated ubiquitination.  We had previously observed that a decrease in the phosphorylation of AQP2 at S261 is associated with a decrease in its poly-ubiquitination and an increase in its abundance